Plant hormone biosynthesis in Vitis vinifera (Grape)

Class: Plant hormone biosynthesis

Member: Methyl jasmonate esterase 1, gene MJE1, UniProt D7SSD8, EC 3.1.1.-
  methyl (-)-jasmonate + H2O => jasmonate + methanol + H(+) [RHEA:55372] PMID:26934101
  methyl salicylate + H2O => salicylate + methanol + H(+) [RHEA:33611] PMID:26934101
  Function: Methylesterase that catalyzes the hydrolysis of methyl jasmonate (MeJA) into jasmonate (JA) (PubMed:26934101). Can also use methyl salicylate (MeSA) as substrate with a lower efficiency (PubMed:26934101).
  Evidence for the pathway: experimental (PMID:26934101)
